Trrap: innate immunity interactions
Curated in InnateDB. Organism: Mus musculus.

- Tet2 interacts with Trrap (physical association). coimmunoprecipitation, dendritic cell, bone marrow, PMID 26287468